PFKFB2 (Homo sapiens): relations recorded in HumanCyc
The pairs below are inferred automatically from reactions and complexes. Any citations are for those, not for the pair itself.

PFKFB2 catalyses a step that follows the step catalysed by FBP1 [PMID 2837207, 3052289, 7574501, 8387495, 9382095, 9464277 and 4 more]; FBP2 [PMID 2837207, 3052289, 7574501, 9382095, 9464277, 9678974 and 3 more]; GNPDA1 [PMID 2837207, 3052289, 7574501, 9438414, 9464277, 9714720 and 5 more]; GNPDA2 [PMID 2837207, 3052289, 7574501, 9438414, 9464277, 9714720 and 5 more]; GPI [PMID 819039, 2241164, 8530082, 11069105, 19064002]; MPI [PMID 11069105]; TALDO1 [PMID 2837207, 3052289, 7574501, 8300619, 9464277, 10095107 and 4 more]; TKT [PMID 2837207, 3052289, 7574501, 8419340, 9357955, 9464277 and 3 more]; TKTL1 [PMID 11069105]; TKTL2 [PMID 11069105].
PFKFB2 catalyses a step that precedes the step catalysed by GFPT1 [PMID 1460020, 10198162, 11069105, 11842094]; GFPT2 [PMID 1460020, 10198162, 11069105, 11842094]; GNPDA1 [PMID 11069105]; GNPDA2 [PMID 11069105]; GPI [PMID 819039, 2241164, 8530082, 11069105, 19064002]; MPI [PMID 11069105]; PFKL [PMID 11069105, 22923583]; PFKM [PMID 4241008, 11069105]; PFKP [PMID 4241008, 11069105].